Reaction: a 2-acyl-sn-glycero-3-phosphoethanolamine + H2O = sn-glycero-3-phosphoethanolamine + Fatty acid
Not balanced or not checked.
Compounds:
- a 2-acyl-sn-glycero-3-phosphoethanolamine (MNXM101606; chebi:65213), C6H13NO7P*, charge 0, SMILES [*]C(=O)O[C@H](CO)COP(=O)([O-])OCC[NH3+]
- H2O (WATER; mnx:WATER), H2O, charge 0, SMILES [H]O[H]
- sn-glycero-3-phosphoethanolamine (MNXM734941; chebi:143890), C5H14NO6P, charge 0, SMILES [NH3+]CCOP(=O)([O-])OC[C@H](O)CO
- Fatty acid (MNXM739606; keggC:C00162), CHO2*, charge 0, SMILES [*]C(=O)O

The same reaction in each source database:
- KEGG: 2-Acyl-sn-glycero-3-phosphoethanolamine + H2O <=> Fatty acid + sn-Glycero-3-phosphoethanolamine

Names: L-2-lysophosphatidylethanolamine aldehydohydrolase; lysophospholipase
EC numbers: 3.1.1.5 (lysophospholipase)
Source identifiers: KEGG R03417
MetaNetX MNXR148149
